Pathway: (S)-3-hydroxy-3-methylglutaryl-CoA degradation
Organism: Macaca fascicularis (Crab-eating macaque) (Cynomolgus monkey)

Class: Metabolic intermediate metabolism

Sub-pathway: acetoacetate from (S)-3-hydroxy-3-methylglutaryl-CoA
Step 1 of 1: Hydroxymethylglutaryl-CoA lyase, mitochondrial, gene HMGCL, UniProt Q8HXZ6, EC 4.1.3.4
  (3S)-3-hydroxy-3-methylglutaryl-CoA = acetoacetate + acetyl-CoA [RHEA:24404]
  Location: Mitochondrion matrix. Peroxisome
